MNXR168046: glycogen phosphorylase

Reaction: [(1->4)-alpha-D-glucosyl](n) (MNXM1088979) + phosphate (MNXM9) = [(1->4)-alpha-D-glucosyl](n-1) (MNXM1088980) + alpha-D-glucose 1-phosphate (MNXM1364214)
Not balanced or not checked.
Compounds:
- [(1->4)-alpha-D-glucosyl](n) (MNXM1088979; rheaP:9584)
- phosphate (MNXM9; chebi:43474), HO4P, charge -2, SMILES [H]OP(=O)([O-])[O-]
- [(1->4)-alpha-D-glucosyl](n-1) (MNXM1088980; rheaP:9586)
- alpha-D-glucose 1-phosphate (MNXM1364214; chebi:58601), C6H11O9P, charge -2, SMILES O=P([O-])([O-])O[C@H]1O[C@H](CO)[C@@H](O)[C@H](O)[C@H]1O
EC numbers: 2.4.1.1 (glycogen phosphorylase)

The same reaction in each source database:
- Rhea 41732: [(1->4)-alpha-D-glucosyl](n) + phosphate = [(1->4)-alpha-D-glucosyl](n-1) + alpha-D-glucose 1-phosphate
